# The Ca2+:H+ Antiporter-2 (CaCA2) Family (TC 2.A.106)

Transporter Classification Database family. Class 2: Electrochemical Potential-driven Transporters; subclass 2.A: Porters (uniporters, symporters, antiporters). Superfamily: LysE Superfamily.

The PF27 family (SwissProt family UPF0016; Prosite entry PDOC00934) is a small family of proteins found in bacteria, archaea, yeast, plants and animals. They are usually 200-350 amino acyl residues long and exhibit 5-7 TMSs. Congenital Disorders of Glycosylation (CDG) are rare inherited diseases causing glycosylation defects responsible for severe growth and psychomotor retardations in patients. TMEM165 has been implicated in both Golgi vesicular trafficking and ion homeostasis. TMEM165 deficient mammalian cells or yeast cells deficient in Gtd1p, the yeast TMEM165 ortholog suggest that TMEM165 is a transporter involved in ion homeostasis (Dulary et al. 2017). Several studies indicate that TMEM165 is a Golgi localized Ca2+/H+ and/or Mn2+/H+ antiporter. Possibly TMEM165 proteins are Mn2+ transporters essential to achieve the correct N-glycosylation process of proteins in the secretory pathway.

Defects in the human TMEM165 homologue are the cause of congenital disorder of glycosylation type 2K (CDG2K), an autosomal recessive disorder with variable phenotypes (Foulquier et al.2012). Affected individuals show psychomotor and growth retardation, and most have short stature. Other features include dysmorphism, hypotonia, eye abnormalities, acquired microcephaly, hepatomegaly, and skeletal dysplasia. Congenital disorders of glycosylation are caused by a defect in glycoprotein biosynthesis and are characterized by under-glycosylated serum glycoproteins and a wide variety of clinical features. The broad spectrum of features may reflect the critical role of N-glycoproteins during embryonic development, differentiation, and maintenance of cell functions (Foulquier et al. 2012).

The Ca2+:H+ Antiporter (CaCA2) Family (previous called the uncharacterized Protein Family 0016 (UPF0016), is well conserved throughout prokaryotes and eukaryotes. The yeast golgi Gcr1-dependent translation factor 1 protein (Gdt1p) contributes to Ca2+ homeostasis. A yeast gdt1 mutant was found to be sensitive to high concentrations of Ca2+, and this sensitivity was suppressed by expression of human TMEM165 in yeast (Demaegd et al.2013). Patch-clamp analyses on human cells indicated that TMEM165 catalyzes Ca2+ transport, and defects in TMEM165 affected both Ca2+ and pH homeostasis.Gdt1p and TMEM165 are probably Golgi-localized Ca2+:H+ antiporters. Modification of the Golgi Ca2+ and pH balance could explain the glycosylation defects observed in TMEM165-deficient patients.

The UPF0016 family is defined by the presence of 1 or 2 copies of the E-phi-G-D-[KR]-[TS] consensus motif in their transmembrane domain. Colinet et al. 2017 showed that 2 members of this family, the human TMEM165 and the budding yeast Gdt1p, are functionally related Ca2+ transporters. Mutations in TMEM165 cause a type of rare human genetic diseases called Congenital Disorders of Glycosylation. Mutations in the yeast Golgi-localized Ca2+ transporter, Gdt1, revealed that acidic and polar uncharged residues of the consensus motifs are involved in calcium tolerance and calcium transport activity. The E53 residue corresponds to the mutation in humans that triggers congenital disorders of glycosylation (Colinet et al. 2017).

The generalized reaction catalyzed by CaCA2 family members is:

Ca2+ (cytoplasm) + H+ (golgi lumen) → Ca2+ (golgi lumen) + H+ (cytoplasm)